BH3-only proteins associate with and inactivate anti-apoptotic BCL-2 members

Organism: Homo sapiens
Source: Reactome R-HSA-111453; GO: positive regulation of intrinsic apoptotic signaling pathway (GO:2001244)

Parent pathway: Intrinsic Pathway for Apoptosis

Bcl-2 interacts with tBid (Yi et al. 2003), BIM (Puthalakath et al. 1999), PUMA (Nakano and Vousden 2001), NOXA (Oda et al. 2000), BAD (Yang et al. 2005), BMF (Puthalakath et al. 2001), resulting in inactivation of BCL2. Binding of BCL2 to tBID inhibits BID-induced cytochrome C release and apoptosis (Yi et al. 2003). BH3 only proteins associate with and inactivate anti-apoptotic BCL-XL.
PMID: 11546872, 10807576, 11463392, 7834748, 12624108

Steps (the source gives no order):

Step 1. BH3 only proteins associate with and inactivate anti-apoptotic BCL-XL
BH3-only proteins (tBid, BIM, PUMA, BAD, NOXA) associate with and inactivate anti-apoptotic protein Bcl-XL( Yi et al., 2003; Puthalakath et al., 1999; Nakano and Vousden, 2001; Wang et al., 1999; Oda et al., 2000). The interactions of NOXA with Bcl-XL are inferred from experiments performed in mice (Oda et al., 2000).
Inputs: BCL2L1 + Bcl-XL interacting BH3-only proteins
Outputs: Bcl-XL:BH3-only protein complex
Location: mitochondrial outer membrane
Where:
  Bcl-XL interacting BH3-only proteins = any of MYS-BID(61-195), BBC3, BAD, PMAIP1, p-BCL2L11
  MYS-BID(61-195): with myristoylated residue
  p-BCL2L11: with phosphorylated residue
  Bcl-XL:BH3-only protein complex = complex of BCL2L1, Bcl-XL interacting BH3-only proteins
PMID: 10195903, 10807576, 11463392, 12624108, 10198631
Follows, from another pathway: Translocation of tBID to mitochondria (in Activation of BID and translocation to mitochondria); Translocation of activated BAD protein to mitochondria (in Activation of BAD and translocation to mitochondria); Translocation of PMAIP1 (NOXA) to mitochondria (in Activation of NOXA and translocation to mitochondria); Translocation of BBC3 (PUMA) protein to mitochondria (in Activation of PUMA and translocation to mitochondria); Translocation of BIM to mitochondria (in Activation of BIM and translocation to mitochondria)

Step 2. BCL2 binds BCL2 antagonists
Apoptosis is governed by two pathways that ultimately lead to cell death. The extrinsic pathway is activated in response to external signalling proteins and is tightly regulated by the Bcl-2 superfamily of proteins. For a cell in its resting state, BCL family members, acting as suppressors, bind to effectors and activators of apoptosis to suppress their activity. One of the hallmarks of cancer is to evade apoptosis. Changes in the anti-apoptotic protein BCL2 is a hallmark of B-cell lymphoma. BCL2 antagonists are used for B-cell lymphomas and acute leukemias (McBride et al. 2019, Adams et al. 2019, Merino et al. 2018).
The first synthetic BH-3 mimetic was ABT-737, a small-molecule that binds with high affinity to BCL-2 family members and was shown to induce apoptosis in some lymphoma cell lines (Paoluzzi et al. 2008, Volger et al. 2008). However, ABT-737 shows poor bioavailability. Navitoclax (ABT-263) is a BH3 mimetic which antagonises the action of Bcl-2 family proteins. It is a re-engineered drug from ABT-737 and shows much higher bioavailability than ABT-737 (Bruncko et al. 2007). Navitoclax induces complete tumour regression in xenograft models of small-cell lung cancer and acute lymphoblastic leukemia (Tse et al. 2008). Venetoclax (ABT-199) is a BH3 mimetic that selectively targets BCL2 and is the only BCL2 antagonist approved for patients with chronic lymphocytic leukemia (CLL) and acute myeloid leukemia (AML) (Souers et al. 2013). Unlike its predecessors, venetoclax is highly selective for BCL2 (Pan et al. 2014).
Inputs: BCL2 [mitochondrial outer membrane] + BCL2 antagonists [cytosol]
Outputs: BCL2:BCL2 antagonists [mitochondrial outer membrane]
Where:
  BCL2 antagonists = any of venetoclax, navitoclax, ABT-737
  venetoclax = venetoclax [Guide to Pharmacology:8318]
  navitoclax = navitoclax [Guide to Pharmacology:8319]
  ABT-737 = ABT-737 [Guide to Pharmacology:8320]
  BCL2:BCL2 antagonists = complex of BCL2, BCL2 antagonists
PMID: 30671383, 23291630, 18451170, 30537511, 24346116, 17256834, 18591385, 18309326, 30972300

Step 3. Expression of BCL2, BCL2L1
Signal transducer and activator of transcription 3 (STAT3) is a key regulator of gene expression in response to signaling of many cytokines including interleukin-6 (IL6), Oncostatin M, and leukemia inhibitory factor. Using microarray techniques, hundreds of genes have been reported as potential STAT3 target genes (Dauer et al. 2005, Hsieh et al. 2005). Some of these genes have been proven to be direct STAT3 targets using genome-wide chromatin immunoprecipitation screening (Snyder et al. 2008, Carpenter & Lo 2014), including the mitochondrial outer membrane protein genes Apoptosis regulator BCL2 (Bhattacharya et al. 2005) and Bcl-2-like protein 1 (BCL2L1, Bcl-XL) (Catlett-Falcone et al. 1999).
Severe acute respiratory syndrome coronavirus type 1 (SARS-CoV-1) E protein was reported to induce apoptosis by sequestering anti-apoptotic BCL2L1 to membranes of the endoplasmic reticulum (ER) and Golgi, where viral E protein is located (Yang Y et al. 2005). Similar findings were reported for SARS-CoV-1 7a (Tan YX et al. 2007).
Inputs: BCL2 gene, BCL2L1 gene [nucleoplasm]
Outputs: Bcl-2/Bcl-X(L) [mitochondrial outer membrane]
Activators (+): 2x(p-Y705-STAT3) [nucleoplasm]
Where:
  BCL2 gene, BCL2L1 gene = any of BCL2 gene, BCL2L1 gene
  Bcl-2/Bcl-X(L) = any of BCL2, BCL2L1
  2x(p-Y705-STAT3) = complex of 2 p-Y705-STAT3(1-770)
  p-Y705-STAT3(1-770): with O4'-phospho-L-tyrosine at 705
PMID: 10023775, 18065416, 16081048, 16048439, 15735721, 17428862, 16048438, 24743777
Follows, from another pathway: p-Y705-STAT3 dimer, p-Y641-STAT6 dimer translocate to nucleus (in Interleukin-4 and Interleukin-13 signaling)

Step 4. Sequestration of tBID by BCL-2
BCL2 binds tBID and inhibits BID-induced cytochrome C release and apoptosis (Yi et al. 2003).
Inputs: BCL2 + MYS-BID(61-195)
Outputs: tBID:BCL-2
Location: mitochondrial outer membrane
Where:
  tBID:BCL-2 = complex of BCL2, MYS-BID(61-195)
PMID: 12624108
Follows, from another pathway: Translocation of tBID to mitochondria (in Activation of BID and translocation to mitochondria)
Leads on, in another pathway, to: BAD displaces tBID from BCL-2 sequestration (in Activation of BAD and translocation to mitochondria)

Step 5. BH3-only proteins associate with and inactivate anti-apoptotic BCL-2
Bcl-2 interacts with tBid (Yi et al. 2003), BIM (Puthalakath et al. 1999), PUMA (Nakano and Vousden 2001), NOXA (Oda et al. 2000), BAD (Yang et al. 2005), BMF (Puthalakath et al. 2001), resulting in inactivation of BCL2.
Inputs: BCL2 + Bcl-2 interacting BH-3 only proteins
Outputs: Bcl2:BH3-only protein complex
Location: mitochondrial outer membrane
Where:
  Bcl-2 interacting BH-3 only proteins = any of BBC3, p-BCL2L11, p-BMF, PMAIP1, BAD
  p-BMF: with phosphorylated residue
  Bcl2:BH3-only protein complex = complex of BCL2, Bcl-2 interacting BH-3 only proteins
PMID: 10807576, 11546872, 11463392, 7834748, 12624108, 10198631
Follows, from another pathway: Translocation of tBID to mitochondria (in Activation of BID and translocation to mitochondria); Translocation of activated BAD protein to mitochondria (in Activation of BAD and translocation to mitochondria); Translocation of PMAIP1 (NOXA) to mitochondria (in Activation of NOXA and translocation to mitochondria); Translocation of BBC3 (PUMA) protein to mitochondria (in Activation of PUMA and translocation to mitochondria); Translocation of BIM to mitochondria (in Activation of BIM and translocation to mitochondria); Translocation of BMF to mitochondria (in Activation of BMF and translocation to mitochondria)

Members (9): BAD, BBC3, BCL2, BCL2L1, BCL2L11, BID, BMF, PMAIP1, STAT3